Ortholog: Poxviridae RNA-binding protein E3
KEGG ortholog K12969

[Pathways]
- Cytosolic DNA-sensing pathway (map04623)

[Functional classification]
- KEGG Orthology (KO) > Brite Hierarchies > Viral protein families > Viral proteins
- Viral proteins > dsDNA viruses > Poxviridae

[References]
- Ahn BY et al. Identification of rpo30, a vaccinia virus RNA polymerase gene with structural similarity to a eucaryotic transcription elongation factor. Mol Cell Biol 10:5433-41 (1990) PMID:2398897
- Chang HW et al. The E3L gene of vaccinia virus encodes an inhibitor of the interferon-induced, double-stranded RNA-dependent protein kinase. Proc Natl Acad Sci U S A 89:4825-9 (1992) PMID:1350676
